Reaction: H2O + 4-Hydroxyphenylacetyl-CoA <-> Coenzyme A + 4-Hydroxyphenylacetate (SABIO-RK)

Homo sapiens: Thiolester hydrolases (EC 3.1.2), ACOT13 (Q9NPJ3). Source: Crystal structure of human thioesterase superfamily member 2 (PMID 16934754).
  4-Hydroxyphenylacetyl-CoA + H2O => 4-Hydroxyphenylacetate + Coenzyme A; tissue brain; rate law Michaelis-Menten; recombinant; pH 7.5, 25 °C; concentration(4-Hydroxyphenylacetyl-CoA) 8e-08 M, Km(4-Hydroxyphenylacetyl-CoA) 4.9e-05 ± 4e-06 M, kcat 0.14 ± 0.01 s^-1, kcat/Km(4-Hydroxyphenylacetyl-CoA) 2900 M^-1 s^-1
Homo sapiens: acyl-CoA hydrolase (EC 3.1.2.20), ACOT13 (Q9NPJ3). Source: The mechanisms of human hotdog-fold thioesterase 2 (hTHEM2) substrate recognition and catalysis illuminated by a structure and function based analysis (PMID 19170545).
  H2O + 4-Hydroxyphenylacetyl-CoA => 4-Hydroxyphenylacetate + Coenzyme A; rate law Michaelis-Menten; recombinant; pH 7.5, 25 °C; Km(4-Hydroxyphenylacetyl-CoA) 4.9e-05 ± 4e-06 M, kcat 0.14 ± 0.01 s^-1, kcat/Km(4-Hydroxyphenylacetyl-CoA) 2900 M^-1 s^-1